Complex: BBSome complex
Organism: Caenorhabditis elegans
Complex Portal accession: CPX-428
Also called: BBSome complex

The BBSome complex is thought to function as a coat complex required for sorting of specific membrane proteins to the primary cilia. The BBSome complex is required for ciliogenesis but is dispensable for centriolar satellite function. bbs-1, bbs-2, bbs-4, osm-12, bbs-8 and bbs-9 are required for proper BBSome complex assembly and its ciliary localization. bbs-5 is required for BBSome localization only.

Gene Ontology: cilium (GO:0005929); cilium assembly (GO:0060271); BBSome (GO:0034464)

Components:
1. bbs-9 (Protein pthb1 homolog, UniProt O01514)
2. bbs-2 (BBSome complex member bbs-2, UniProt Q19640)
3. bbs-5 (BBSome complex member bbs-5, UniProt Q21626)
4. bbs-8 (Tetratricopeptide repeat protein 8, UniProt Q23049)
5. bbs-4 (BBSome complex member bbs-4, UniProt Q5CZ52)
6. bbs-1 (BBSome complex member BBS1, UniProt Q9NEZ7)
7. osm-12 (BBSome complex member bbs-7, UniProt Q9XW70)

Evidence: biological system reconstruction evidence based on inference from background scientific knowledge used in manual assertion (ECO:0005547)
References: PMID 22922713, PMID 26150102